Category: NOP2/Sun RNA methyltransferase family
Organism: Homo sapiens
Source: HGNC, mainclass

Members (7):
1. NOP2, NSUN2, NSUN3, NSUN4, NSUN5, NSUN6, NSUN7